# LexA regulon

Organism: Variovorax paradoxus S110
Source: RegPrecise 3
Regulator type: Transcription factor
Regulation mode: repressor
Size: 12 genes in 6 operons
Method: comparative genomics reconstruction; positions are relative to the first gene's start codon

Regulated operons:
- lexA. Sites: AACTGGTTAAAAATACAGGT at -55 (score 5.9); TACTGGATATTCAGCCAGTG at -36 (score 4.9). Genes: lexA (Vapar_2636): SOS-response repressor and protease LexA (EC 3.4.21.88).
- PF06733. Site: TACTGTTGTTTTATACAGCA at -26 (score 5). Genes: PF06733 (Vapar_2806): DinG family ATP-dependent helicase CPE1197.
- imuA-imuB-dnaE2-Aave_0184. Site: TACTGTATAAAAATACAGTT at -32 (score 6.4). Genes: imuA (Vapar_3206): Predicted RecA/RadA recombinase; imuB (Vapar_3205): DNA polymerase-like protein PA0670; dnaE2 (Vapar_3204): DNA polymerase III alpha subunit (EC 2.7.7.7); Aave_0184 (Vapar_3203): Conserved hypothetical protein.
- imuA-imuB-dnaE2. Site: TACTGTTCATCCATACAGTA at -32 (score 5.5). Genes: imuA (Vapar_4538): Predicted RecA/RadA recombinase; imuB (Vapar_4537): DNA polymerase-like protein PA0670; dnaE2 (Vapar_4536): DNA polymerase III alpha subunit (EC 2.7.7.7).
- PF04055. Site: TACTGTGTAAACATACAGTA at -40 (score 5.9). Genes: PF04055 (Vapar_1693): DNA repair photolyase.
- recA-recX. Site: TACTGTTCAAGCATCCAGCC at -83 (score 4.3). Genes: recA (Vapar_5195): Recombinase A; recX (Vapar_5194): Regulatory protein RecX.

Biological process: SOS response
Effector: DNA damage
Regulator family: LexA
Regulator locus tag: Vapar_2636
Regulog: LexA - Comamonadaceae
